EC 2.4.1.369: enterobactin C-glucosyltransferase

Reaction catalysed:
- enterobactin + UDP-alpha-D-glucose = monoglucosyl-enterobactin + UDP
- monoglucosyl-enterobactin + UDP-alpha-D-glucose = diglucosyl-enterobactin + UDP + H(+)
- diglucosyl-enterobactin + UDP-alpha-D-glucose = triglucosyl-enterobactin + UDP + H(+)
Comments:
- The enzyme, found in pathogenic strains of the bacteria Escherichia coli and Salmonella enterica, catalyzes the transfer of glucosyl groups to C-5 of one, two, or three of the 2,3-hydroxybenzoyl units of the siderophore enterobactin, forming C-glucosylated derivatives known as salmochelins.
Class: Transferases (EC 2.-.-.-) > Glycosyltransferases (EC 2.4.-.-) > Hexosyltransferases (EC 2.4.1.-)
Rhea reactions: enterobactin + UDP-alpha-D-glucose = monoglucosyl-enterobactin + UDP (RHEA:24448); monoglucosyl-enterobactin + UDP-alpha-D-glucose = diglucosyl-enterobactin + UDP + H(+) (RHEA:59096); diglucosyl-enterobactin + UDP-alpha-D-glucose = triglucosyl-enterobactin + UDP + H(+) (RHEA:59100)
Pathways recorded on its proteins:
- Siderophore biosynthesis; enterobactin biosynthesis (1)

Swiss-Prot proteins (1 in 1 organisms):
- Escherichia coli O6:H1 (strain CFT073 / ATCC 700928 / UPEC): iroB (A0A0H2V630)
